Target: ATP4A
Organism: Homo sapiens
Identifier: P20648
Protein name: Potassium-transporting ATPase alpha chain 1

Regulation collected from pathway and interaction resources:
1. GLI2 (Transcription activator GLI2) induces transcription of ATP4A [TFactS; PMID 15691835]
2. hsa-miR-1289 targets the mRNA of ATP4A [miRTarBase; PMID 24503769]

Intercellular roles and location: extracellular, intracellular, plasma membrane, receptor, transmembrane, transporter